Relations of Homo sapiens GPR108 in Comparative Toxicogenomics Database, through Pathway Commons
This database curates links between chemicals and genes. Its gene-to-gene pairs are inferred by rule, often only because both genes are linked to the same chemical, so the cited papers may not show a direct effect.

GPR108 has its expression controlled by INS [PMID 28628672].
GPR108 is affected by 3-isobutyl-1-methyl-7H-xanthine [PMID 28628672]; Aflatoxin B2 alpha [PMID 30157460]; N(alpha)-methyl-L-tryptophan [PMID 31054353]; acrolein [PMID 32699268]; aflatoxin B1 [PMID 30157460]; alpha-pinene [PMID 32699268]; aristolochic acid A [PMID 33212167]; benzo[e]pyrene [PMID 30157460]; bisphenol A [PMID 25181051, 29275510, 30903817, 31601247]; bisphenol F [PMID 28628672]; dexamethasone [PMID 28628672]; indometacin [PMID 28628672]; methapyrilene [PMID 30157460]; ozone [PMID 32699268]; temozolomide [PMID 31758290]; volatile organic compound [PMID 32699268].